Pathway figure: Bile Acid Signaling and Liver Regeneration
Paper: Bile Acid Signaling and Liver Regeneration. Mingjie Fan, et al. Biochim Biophys Acta. ;1849(2):196-200. PMC4246016, F1
Candidate Homo sapiens genes, from OCR of the figure and alias matching: NR1H4, FGFR4, FGFR3, FGFR2, FGFRL1, FGFR1, CYP7A1

Caption: Liver resection or injury increases BA influx, which activates FXR in the liver and intestine. After activation, liver-FXR suppresses Cyp7a1 to reduce BA production and activates Foxm1b to stimulate liver regeneration. Intestine-FXR is also activated to induce FGF15 expression, which circulates with BAs back to liver through enterohepatic circulation. FGF15 binds to its receptor (FGFR) and initiate a signaling pathway to suppress Cyp7a1 expression. At the same time, FGF15 also promotes liver regeneration through unknown mechanism.
